Organism: Homo sapiens
Source: GPCRdb, functional category of intercellular communication
Parent category: receptor

Members (33):
- ADGRA1, ADGRA2, ADGRA3, ADGRB1, ADGRB2, ADGRB3, ADGRD1, ADGRD2, ADGRE1, ADGRE2, ADGRE3, ADGRE4P, ADGRE5, ADGRF1, ADGRF2P, ADGRF3, ADGRF4, ADGRF5, ADGRG1, ADGRG2, ADGRG3, ADGRG4, ADGRG5, ADGRG6, ADGRG7, ADGRL1, ADGRL2, ADGRL3, ADGRL4, ADGRV1, CELSR1, CELSR2, CELSR3

Category: class b2 adhesion